# Stilbenoid, Diarylheptanoid, and Gingerol Biosynthesis (SMP0063461, PW064423)

Organism: Arabidopsis thaliana
Category: Metabolic

## Summary
Stilbenoids are a family of phenylpropanoids which contain a 1,2-diphenylethylene moiety that exist in the plant kingdom and have a variety of biological functions (PMID: 23014926). Diarylheptanoids are another group of phenylpropanoids that are found in plants which have a 1,7-diphenylheptane skeleton (PMID: 21121274). Gingerols are a group of compounds containing a gingerol moiety, some of which are known to be useful for medication purposes (PMID: 26228533). In Arabidopsis, the stilbenoid, diarylheptanoid, and gingerol biosynthesis pathway takes place in the endoplasmic reticulum. This pathway involves coumaroyl-CoA sourced either directly from phenylpropanoid biosynthesis or derived from cinnamoyl-CoA in a reaction catalyzed by cinnamate-4-hydroxylase. Removal of a CoA group from coumaroyl-CoA and a reaction of coumaroyl-CoA with either shikimic acid or quinic acid produces 4-coumaroylshikimic acid or coumaroyl quinic acid. This is catalyzed by hydroxycinnamoyl-CoA shikimate/quinate hydroxycinnamoyl transferase. CYP98A3 enzyme catalyzes hydroxylation of the products to produce caffeoylshikimic acid or chlorogenic acid respectively. Further reaction of products with CoA, catalyzed again by hydroxycinnamoyl-CoA shikimate/quinate hydroxycinnamoyl transferase, produces caffeoyl-CoA. Caffeoyl-CoA is then reacted with S-adenosyl-L-methionine to produce feruloyl-CoA with catalyzation by caffeoyl-CoA O-methyltransferase. 1-dehydro-6-gingerdione and 6-gingerol may then be further derived from feruloyl-CoA.

## Reactions and transport
1. Cinnamoyl-CoA + Hydrogen Ion + Oxygen + NADPH => Water + Coumaroyl-CoA + NADP; enzyme: Cinnamate 4-hydroxylase (C4H); in Endoplasmic Reticulum
2. Shikimic acid + Coumaroyl-CoA => 4-Coumaroylshikimic acid + Coenzyme A; enzyme: Hydroxycinnamoyl-CoA shikimate/quinate hydroxycinnamoyl transferase (HCT); EC 2.3.1.133; in Endoplasmic Reticulum
3. 4-Coumaroylshikimic acid + Hydrogen Ion + Oxygen + NADPH => Dattelic acid + Water + NADP; enzyme: Cytochrome P450 98A3 (CYP98A3); in Endoplasmic Reticulum
4. Dattelic acid + Coenzyme A => Shikimic acid + Caffeoyl-CoA; enzyme: Hydroxycinnamoyl-CoA shikimate/quinate hydroxycinnamoyl transferase (HCT); in Endoplasmic Reticulum
5. S-Adenosylmethionine + Caffeoyl-CoA => Feruloyl-CoA + S-Adenosylmethionine; enzyme: Caffeoyl-CoA O-methyltransferase 1 (CCoAOMT1); EC 2.1.1.104; in Endoplasmic Reticulum
6. Coumaroyl-CoA + Quinate => 3-O-p-Coumaroylquinic acid + Coenzyme A; enzyme: Hydroxycinnamoyl-CoA shikimate/quinate hydroxycinnamoyl transferase (HCT); EC 2.3.1.133; in Endoplasmic Reticulum
7. 3-O-p-Coumaroylquinic acid + Hydrogen Ion + Oxygen + NADPH => Water + NADP + Chlorogenic acid; enzyme: Cytochrome P450 98A3 (CYP98A3); in Endoplasmic Reticulum
8. Chlorogenic acid + Coenzyme A => Caffeoyl-CoA + Quinate; enzyme: Hydroxycinnamoyl-CoA shikimate/quinate hydroxycinnamoyl transferase (HCT); EC 2.3.1.133; in Endoplasmic Reticulum

## Linked pathways
Phenylpropanoid biosynthesis (Arabidopsis thaliana) via Cinnamoyl-CoA, Coumaroyl-CoA

## Proteins
Cinnamate 4-hydroxylase (C4H, P92994); Caffeoyl-CoA O-methyltransferase 1 (CCoAOMT1, O49499); Hydroxycinnamoyl-CoA shikimate/quinate hydroxycinnamoyl transferase (HCT, Q9FI78); Cytochrome P450 98A3 (CYP98A3, O22203)

## Metabolites
3-O-p-Coumaroylquinic acid; 4-Coumaroylshikimic acid; Caffeoyl-CoA; Chlorogenic acid; Cinnamoyl-CoA; Coenzyme A; Coumaroyl-CoA; Dattelic acid; Feruloyl-CoA; Hydrogen Ion; NADP; NADPH; Oxygen; Quinate; S-Adenosylmethionine; Shikimic acid; Water

## References
PMID 11429408, PMID 15161961, PMID 18547395, PMID 23014926, PMID 21121274, PMID 26228533